MNXR196516: LINE-RXN.c

Reaction: 5-chlorocarbonyl-4-hydroxy-penta-2,4-dienate (MNXM1363476) + H(+) (MNXM1) = chlorohydroquinone (MNXM4524) + O2 (MNXM735438)
Mass and charge balanced.
Compounds:
- 5-chlorocarbonyl-4-hydroxy-penta-2,4-dienate (MNXM1363476; seedM:cpd22835), C6H4ClO4, charge -1, SMILES O=C([O-])C=CC(=O)C=C(O)Cl
- H(+) (MNXM1; mnx:PROTON), H, charge 1, SMILES [H+]
- chlorohydroquinone (MNXM4524; chebi:27675), C6H5ClO2, charge 0, SMILES OC1=CC=C(O)C(Cl)=C1
- O2 (MNXM735438; chebi:15379), O2, charge 0, SMILES O=O

The same reaction in each source database:
- ModelSEED rxn20044 (LINE-RXN.c): O2 + Chloroquinol = H+ + 5-chlorocarbonyl-4-hydroxy-penta-2,4-dienate
